Gluconeogenesis in Neisseria gonorrhoeae (strain ATCC 700825 / FA 1090)

Class: Carbohydrate biosynthesis

Member: Fructose-1,6-bisphosphatase class 1, gene fbp (NGO_0862), UniProt Q5F8C3, EC 3.1.3.11
  beta-D-fructose 1,6-bisphosphate + H2O = beta-D-fructose 6-phosphate + phosphate [RHEA:11064]
  Cofactors: Mg(2+)
  Location: Cytoplasm
  Evidence for the pathway: by sequence model
Member: Glucose-6-phosphate isomerase 1, gene pgi1 (NGO_0719), UniProt Q5F8P8, EC 5.3.1.9
  alpha-D-glucose 6-phosphate = beta-D-fructose 6-phosphate [RHEA:11816]
  Location: Cytoplasm
  Function: Catalyzes the reversible isomerization of glucose-6-phosphate to fructose-6-phosphate.
  Evidence for the pathway: by sequence model
Member: Glucose-6-phosphate isomerase 2, gene pgi2 (NGO_1668), UniProt Q5F694, EC 5.3.1.9
  alpha-D-glucose 6-phosphate = beta-D-fructose 6-phosphate [RHEA:11816]
  Location: Cytoplasm
  Function: Catalyzes the reversible isomerization of glucose-6-phosphate to fructose-6-phosphate.
  Evidence for the pathway: by sequence model
